Pathway figure: LAMs and LCMs in liver injury
Paper: The role of macrophages in liver fibrosis: composition, heterogeneity, and therapeutic strategies. Xiaocao Ma, et al. Front Immunol. 2024;15(NA). PMC11616179, F3
Text mining of the figure suggests these Homo sapiens genes: CX3CR1, CCR2, TREM2, NLRP3, MFN2

Caption: The role of LAMs and LCMs in liver injury. In liver pathological conditions, LAMs precursor cells are recruited to the liver via chemotaxis and then differentiate into LAMs. The transmembrane receptor TREM2, on the surface of LAMs, plays a vital role in regulating the LAMs function. Numerous literatures have reported that TREM2 can promote anti-inflammation and anti-fibrosis through inhibiting the TLRs signaling pathway, promoting phagocytosis, and inhibiting the NLRP3 inflammasome. Moreover, TREM2 can inhibit the production of MiR-106b-5p in the exosomes derived from macrophage, thereby enhancing the MFN2 expression to maintain mitochondrial structure and lipid metabolism balance. Besides, LAMs can transform into KCs when the KCs were exhausted. LCMs located in the liver capsule also play a significant role in liver inflammation and tissue remodeling. LAMs are recruited from peripheral monocytes, and mitigate the dissemination of intraperitoneal bacteria by recruiting neutrophils in the liver, thereby inhibiting the liver inflammation indirectly
